a [2-Cys peroxiredoxin] with reduced L-cysteine residues (cpd48929) in ModelSEED biochemistry

formula C10H15N4O4R4S2, charge 1; SMILES *[NH2+][C@@H](CS)C(=O)N[C@@H](*)C(=O)N[C@@H](*)C(=O)N[C@@H](CS)C(*)=O

MetaCyc Reduced-Cys2-Peroxiredoxins

Formed in:
- Red-Glutaredoxins + a [2-Cys peroxiredoxin] with a disulfide bond <=> Ox-Glutaredoxins + a [2-Cys peroxiredoxin] with reduced L-cysteine residues (rxn57370)
- Dihydro-Lipoyl-Proteins + a [2-Cys peroxiredoxin] with a disulfide bond <=> Lipoyl-Protein-N6-lipoyllysine + a [2-Cys peroxiredoxin] with reduced L-cysteine residues (rxn57652)
- Red-Thioredoxin + a [2-Cys peroxiredoxin] with a disulfide bond <=> Ox-Thioredoxin + a [2-Cys peroxiredoxin] with reduced L-cysteine residues (rxn58056)
- a [2-Cys peroxiredoxin] with a disulfide bond + a reduced [peroxiredoxin disulfide reductase] <=> an oxidized [peroxiredoxin disulfide reductase] + a [2-Cys peroxiredoxin] with reduced L-cysteine residues (rxn58855)
Consumed in:
- Alkyl-Hydro-Peroxides + a [2-Cys peroxiredoxin] with reduced L-cysteine residues <=> Alcohols + a [2-Cys peroxiredoxin] with hydroxylated L-cysteine (rxn57067)
- H2O2 + a [2-Cys peroxiredoxin] with reduced L-cysteine residues <=> H2O + a [2-Cys peroxiredoxin] with hydroxylated L-cysteine (rxn58889)